MNXR207249: reaction in the MetaNetX namespace

Reaction: hydrogencarbonate [side 1] + mono(glucosyluronic acid)bilirubin(2-) [side 2] + glutathione [side 1] = hydrogencarbonate [side 2] + mono(glucosyluronic acid)bilirubin(2-) [side 1] + glutathione [side 2]
Mass and charge balanced. Transport between compartments.
Compounds:
- hydrogencarbonate (MNXM1094693; chebi:17544), CHO3, charge -1, SMILES [H]OC(=O)[O-]
- mono(glucosyluronic acid)bilirubin(2-) (MNXM1560568; vmhM:bilglcur), C39H42N4O12, charge -2, SMILES C=CC1=C(C)/C(=C\C2=C(C)C(CCC(=O)[O-])=C(CC3=C(CCC(=O)O[C@@H]4O[C@H](C(=O)O)[C@@H](O)[C@H](O)[C@H]4O)C(C)=C(/C=C4\N=C([O-])C(C)=C4C=C)N3)N2)N=C1O
- glutathione (MNXM490899; chebi:57925), C10H16N3O6S, charge -1, SMILES [NH3+][C@@H](CCC(=O)N[C@@H](CS)C(=O)NCC(=O)[O-])C(=O)[O-]

The same reaction in each source database:
- VMH r2202: Bicarbonate [cytosol] + mono(glucosyluronic acid)bilirubin(2-) [extracellular] + Reduced glutathione [cytosol] => Bicarbonate [extracellular] + mono(glucosyluronic acid)bilirubin(2-) [cytosol] + Reduced glutathione [extracellular]
